Reaction: D-glucose (MNXM1364061) + phosphate (MNXM9) = D-glucose 6-phosphate (MNXM1364111) + H2O (WATER)
Mass and charge balanced.

The same reaction in each source database:
- BiGG: D-Glucose + Phosphate = D-Glucose 6-phosphate + H2O H2O
- BiGG: Phosphate + D-Glucose = D-Glucose 6-phosphate + H2O H2O
- KEGG: D-Glucose 6-phosphate + H2O <=> D-Glucose + Orthophosphate
- MetaCyc: D-glucopyranose 6-phosphate + H2O => D-glucopyranose + phosphate
- Rhea: D-glucose 6-phosphate + H2O = D-glucose + phosphate
- SABIO-RK: H2O + D-Glucose 6-phosphate = Phosphate + D-Glucose
- ModelSEED: H2O + D-glucose-6-phosphate = Phosphate + D-Glucose
- VMH: Water + D-Glucose 6-phosphate => D-glucose + hydrogenphosphate

Names: Glucose-6-phosphate phosphatase; Glucose-6-phosphate phosphatase, edoplasmic reticular; D-glucose-6-phosphate phosphohydrolase; D-Glucose-6-phosphate phosphohydrolase; Polyphosphate glucokinase reversible; R00303; glucose-6-phosphate phosphatase; acid phosphatase; inositol-phosphate phosphatase; sugar-terminal-phosphatase; glucose-6-phosphatase
EC numbers: 3.1.3.2 (acid phosphatase); 3.1.3.25 (inositol-phosphate phosphatase); 3.1.3.58 (sugar-terminal-phosphatase); 3.1.3.9 (glucose-6-phosphatase)
Source identifiers: BiGG G6PP, BiGG G6PPer, KEGG R00303, MetaCyc RXN66-526, Rhea 16689, SABIO-RK 796, ModelSEED rxn00220, VMH G6PPer
MetaNetX MNXR198838
